Pathway figure: Potential autocrine (A) and paracrine (B) pheromone response models for stress-induced mating-projection formation and same-sex mating
Paper: Environment-induced same-sex mating in the yeast Candida albicans through the Hsf1–Hsp90 pathway. Guobo Guan, et al. PLoS Biol. 2019 Mar;17(3):e2006966. PMC6415874, F9

Caption: Potential autocrine (A) and paracrine (B) pheromone response models for stress-induced mating-projection formation and same-sex mating. Neither α-pheromone nor a-pheromone is constitutively expressed in “a” cells of C. albicans. Glucose starvation or oxidative stress first induces α-pheromone and its receptor Ste2 expression in “a” cells. α-pheromone binds to Ste2 and activates the pheromone-response pathway, which subsequently induces the expression of a-pheromone. “a” cells then become mating competent as both “a” and “α” types. The activation of the pheromone-response pathway promotes mating projection formation and same-sex mating. Autocrine pheromone response, self-activation (A); paracrine pheromone response, activation of neighbor cells (B). MFA1, Mating type A1; STE2, STErile 2.
